Okadaic Acid (part 2 of 3)
Homo sapiens, Comparative Toxicogenomics Database, MeSH D019319

- BZW2, C10orf90, C11orf86, C11orf96, C11orf98, C12orf57, PRMT2IP, C18orf54, C19orf33, C19orf47, C1orf116, C1QL1, C1QL4, C1QTNF2, C20orf204, C21orf91, C22orf23, C2CD3, C2CD4A, C2CD4C, C2orf69, C2orf78, C3AR1, C3orf52, C3orf80, C4orf54, C5orf34, C6orf141, CA12, CA13, CA2, CA8, CABLES2, CABP1, CACHD1, CACNA1A, CACNA1G, CACNA1H, CACNA1I, CACNA1S, CACNA2D2, CACNB3, CACTIN, CACYBP, CALB1, CALB2, CALHM3, CALM1, CALM2, CAMK1D, CAMK2B, CAMK4, CAMKK1, CAMSAP1, CAMSAP2, CAMSAP3, CAPN5, CAPNS2, CAPRIN2, CARD11, CARD14, CARD8-AS1, CARD9, CARMIL2, CASP7, CASZ1, CATSPER1, CATSPERB, CATSPERG, CAVIN4, CBARP, CBFB, CBL, CBR3, CBR3-AS1, CBX2, CBX4, CCDC134, CCDC136, CCDC137, CCDC138, CCDC15, CCDC150, CCDC177, CCDC18, CCDC183-AS1, CCDC187, SYSRN, CCDC3, CCDC47, CCDC82, CCDC85B, CCDC85C, CCDC86, CCDC87, CCDC88A, CCDC88C, CCDC89, CCDC9, CCDC92, CCDST, CCK, CCL20, CCL22, CCL26, CCL8, CCM2L, CCN3, CCNA1, CCNA2, CCNB1, CCNB3, CCNE1, CCNE2, CCNF, CCNO, CCNP, CCNQ, CCNYL1, CCR7, CCRL2, CCSAP, CCT2, CCT3, CCT5, CCT6A, CCZ1, CCZ1B, CD163, CD274, CD276, CD300C, CD300E, CD300LB, CD320, CD38, CD44-DT, CD55, CD58, CD68, CD80, CD81, CD83, CD9, CDC14A, CDC20, CDC20P1, CDC25A, CDC25B, CDC25C (PMID 38832940)
- CDC34, CDC42BPG, CDC42EP2, CDC45, CDC6, CDCA2, CDCA3, CDCA4, CDCA5, CDCA7, CDCA8, CDCP1, CDH15, CDH24, CDH3, CDH6, CDHR2, CDHR4, CDK1, CDK2AP1, CDK7, CDKL1, CDKL5, CDKN2B, CDKN2D, CDKN3, CDR2L, CDRT4, CDYL, CDYL2, CEBPA, CEL, CELF2, CELSR2, CEMIP2, CENPA, CENPE, CENPF, CENPI, CENPL, CENPM, CENPN, CENPO, CENPS-CORT, CENPU, CENPW, CEP128, CEP131, CEP135, CEP164, CEP170B, CEP295NL, CEP55, CEP72, CEP76, CEP78, CEP83, CEP85L, CEP89, CERS1, CFAP119, CFAP126, CFAP184, CFAP251, CFAP298-TCP10L, CFAP45, CFAP96, CFL1, CFLAR-AS1, CFTR, CGB5, CGB7, CGB8, CHAC1, CHAC2, CHAF1A, CHAF1B, CHCHD7, CHEK1, CHGA, CHIC2, CHKA, CHPF, CHPF2, CHRFAM7A, CHRM4, CHRM5, CHRNA3, CHRNA5, CHRNA7, CHST11, CHST3, CHST7, CHST8, CHSY1, CHSY3, CHTF18, CILP2, CIMAP1C, CIMAP2, CIMAP3, CIMIP5, CIP2A, CIRBP-AS1, CIT, CITED1, CITED4, CKAP2, CKAP2L, CKAP5, CKM, CKMT1A, CKS2, CLCA2, CLCA3P, CLCN2, CLEC4M, CLIC4, CLIP2, CLPB, CLSPN, CLTB, CMPK2, CMSS1, CMTM7, CNGB1, CNIH2, CNN1, CNNM4, CNOT9, CNP, CNTF, CNTFR, COL17A1, COL20A1, COLGALT1, CORO1A, CORO1C, CORO2B, COTL1, COX6B2, COXFA4L3, CPA4, CPAP, CPEB1, CPLX1, CPLX2, CPM, CPNE5, CPNE7 (PMID 38832940)
- CPZ, CRABP2, CRACD, CRB2, CREB3, CREB3L1, CREB5, CRELD2, CREM, CRIP1, CRIP2, CRISPLD2, CRLF2, CRLF3, CRY1, CRYBG2, CRYBG3, CSE1L, CSF2, CSGALNACT1, CSGALNACT2, CSMD2, CSPG4, CSPG5, CSRNP1, CSRNP2, CSRP1, CSRP2, CSRP3, CSTF3, CTBP2, CTNNA1, CTNNAL1, CTPS1, CTR9, CTRL, CTSC, CTSE, CTSL, CTXN1, CXCL10, CXCL11, CXCL14, CYB561D2, CYCS, CYLD, CYLD-AS1, CYP19A1, CYP24A1, CYP26B1, CYP2S1, CYP4F26P, CYP4F8, CYRIA, CYSRT1, CYTH4, DAAM2-AS1, DACT3, DAPK3, DAW1, DBF4, DBF4B, DBN1, DBNDD1, DBNDD2, DBR1, DCAF4L1, DCBLD1, DCBLD2, DCK, DCLK1, DCLK2, DCLRE1B, DCUN1D5, DDAH2, DDHD1, DDIAS, DDIT4L, DDN, DDR2, DDX11, DDX21, DDX24, DDX39A, DDX60L, DEDD2, DEFB1, DEFB103A, DEGS1, DELEC1, DENND2C, DENND3, DEPDC1, DEPDC1B, DERPC, DES, DESI1, DGAT1, DGCR11, DGKG, DGKZ, DHRS2, DHRS9, DHX15, DIAPH3, DIO2, DIP2B, DIPK2A, DISP3, DLC1, DLEU2, DLGAP1, DLGAP1-AS3, DLGAP4, DLGAP5, DLL3, DLL4, DLX2, DMBT1, DMBX1, DMRT1, DNAH14, DNAH17, DNAH3, DNAJA1, DNAJB1, DNAJB11, DNAJB5, DNAJC2, DNAJC6, DNAJC9, DNER, DNLZ, DNM1L, DNMT1, DNMT3B, DOCK10, DOCK11, DOHH, DOK3, DOK7, DONSON, DOP1B, DOT1L, DPF1, DPM2, DPP3, DPYSL3, DPYSL4, DRAP1 (PMID 38832940)
- DRAXIN, DRP2, DSC2, DSCC1, DSG3, DSG4, DSN1, DST, DTHD1, DTL, DTNA, DTX2, DUOX1, DUOX2, DUOXA1, DUSP10, DUSP14, DUSP16, DUSP2, DUSP4, DUSP5, DUSP6, DUSP7, DUSP8, DUXA, DYNC1H1, DYRK3, E2F1, E2F2, E2F7, E2F8, EAF2, EBF2, EBLN1, EBNA1BP2, ECM1, ECT2, EDN3, EEF1A1P10, EEF1AKMT4, EEIG1, EEPD1, EFNA3, EFNA4, EFNB1, EFR3B, EGF, EGR2, EHD1, EHD4, EID3, EIF2AK3, EIF3B, EIF3J, EIF4A3, EIF5A, EIF5AL1, ELAC2, ELF3, ELL3, ELN, ELN-AS1, ELOVL1, ELOVL6, ELOVL7, EMC9, EMILIN2, EML1, EML5, EML6, EMP1, ENAH, ENC1, ENDOD1, ENDOG, ENO2, ENOPH1, ENTPD7, ENTREP1, EOGT, EOMES, EPB41L2, EPB41L3, EPB41L5, EPHA1, EPHA10, EPHA2, EPHA5, EPHB2, EPHB3, EPOP, EPPK1, EPS8L3, ERC1, ERCC6L, EREG, ERF, ERFE, ERG, ERI1, ERO1B, ERVV-2, ESAM, ESCO2, ESPL1, ESPNL, ESR1, ESYT1, ESYT3, ETNPPL, ETV4, ETV5, EVA1B, EXO1, EXO5, EXT1, EXTL3, EZH2, EZR, F2RL1, F2RL2, FA2H, FAAP24, FABP5, FADS1, FAM107B, FAM110A, FAM111A, FAM111B, FAM117A, FAM124A, FAM131B-AS2, FAM131C, FAM135A, FAM167A, FAM171A2, FAM171B, FAM174C, FAM219A, FAM220A, FAM222A, FAM225B, FAM227A, FAM241A, FAM24B, FAM27C, FAM27E3, FAM3C, FAM43A, RUMY3 (PMID 38832940)
- FAM81A, SACK1A, SACK1B, SACK1C, SACK1D, SACK1H, FAM89B, TSLIG3A, FAM9C, FANCA, FANCB, FANCD2, FANCM, FARP2, FAT1, FAXC, FBLN5, FBN1, FBN2, FBXL13, FBXL7, FBXO30, FBXO33, FBXO45, FBXO5, FBXW10, FBXW10B, FBXW4P1, FCRLA, FCRLB, FEM1C, FEN1, FER, FER1L4, FER1L6, FERMT2, FERMT3, FEZF1, FGD6, FGF18, FGF5, FGF9, FGFBP1, FGFR1, FGFR3, FHAD1, FHDC1, FHL1, FHOD1, FIGNL1, FIGNL2, FILIP1, FILIP1L, FIRRM, FIZ1, FKBP1C, FKBP4, FLG, FLNB, FLNC, FLRT1, FLT1, FLVCR2, FLVCR2-AS1, FMNL1, FMNL2, FMNL3, FNBP1, FNDC3B, FNDC5, FOSB, FOXC1, FOXF2, FOXJ1, FOXM1, FOXO6, FOXP3, FOXP4, FOXQ1, FOXRED2, FRAT2, FRG2, FRG2B, FRG2C, FRMD3-AS1, FRMD5, FRMD6, FRMD8, FSCN1, FSIP1, FSIP2, FST, FSTL3, FSTL4, FUBP1, FUS, FUT4, FUZ, FZD1, FZD7, FZD8, G3BP2, GABPB1, GABRR2, GAD1, GADD45G, GAL3ST1, GAL3ST4, GALNT10, GALNT18, GALNT2, GALNT3, GALNT4, GALR2, GAN, GAREM1, GARS1, GAS2L1, GAS2L3, GAS7, GAST, GATA2, GATAD2A, GBE1, GBP1, GBX1, GCAT, GCH1, GCLC, GCLM, GCNT1, GCNT3, GDA, GDAP1, GDE1, GDF11, GDF15, GDNF, GEM, GEN1, GFI1, GFPT2, GGN, GHET1, GHRLOS, GINS1, GINS2, GINS3, GINS4, GIPR (PMID 38832940)
- GJA3, GJB3, GJC1, GJC2, GK, GLA, GLCCI1, GLDC, GLIPR1, GLIPR2, GLIS3, GLRX2, GLRX3, GLS, GLT1D1, GM2A, GMDS, GMEB1, GMPPB, GNA11, GNA12, GNA13, GNA15, GNA15-DT, GNAI2, GNAI3, GNB1L, GNG2, GNG4, GNGT2, GNL2, GNL3, GNPNAT1, GOLGA3, GOLGA6L10, GOLGA6L9, GOLGA7B, GOLM1, GP1BB, GPAT3, GPATCH4, GPBAR1, GPC1, GPC2, GPC4, GPD2, GPR156, GPR157, GPR19, GPR3, GPR35, GPR37L1, GPR50, GPR55, GPR63, GPR75, GPR78, GPRC5A, GPRC5B, GPRIN1, GPRIN3, GPS2, GPS2P1, GPS2P2, GPSM1, GPSM2, GRAMD1B, GREB1L, GRHL1, GRIA3, GRIN2C, GRIN2D, GRK5, GRK6, GSDMA, GSKIP, GSN-AS1, GSPT1, GTF2A1, GTF2B, GTF3C5, GTPBP2, GTSE1, GYG1, GYS1, GZF1, GZMB, H2AC17, H2AC20, H2AX, H2AZ1, HABP4, HAGLR, HAP1, HAPSTR1, HAS1, HAS2, HAS3, HASPIN, HAUS6, HAUS6P1, HAVCR1, HAVCR2, HBA1, HBEGF, HCAR2, HCG20, HCN2, HCN4, HCST, HDAC2, HDAC9, HDGFL1, HDGFL3, HEATR5A, HELB, HELLS, HELZ2, HERC5, HERC6, HES4, HES6, HES7, HEXIM1, HEY1, HEY2, HGF, HGH1, HHLA2, HIC1, HIC2, HILPDA, HIP1R, HIVEP2, HJURP, HLA-DMB, HLA-DOB, HLX, HM13, HMCN2, HMGA1, HMGA2, HMGB3, HMGN5, HMGXB3, HMOX1, HMOX2, HNRNPAB, HNRNPM, HNRNPR (PMID 38832940)
- HOMER1, HOMER3, HOPX, HOXA10, HOXB7, HOXB8, HOXB9, HOXD1, HPCAL4, HPRT1, HR, HRAS, HRH1, HROB, HS1BP3-IT1, HS2ST1, HS3ST1, HS3ST3A1, HS3ST3B1, HS6ST1, HSD11B2, HSF2BP, HSP90AA1, HSP90B2P, HSPA12A, HSPA14, HSPA1A, HSPA1B, HSPA6, HSPA8P4, HSPB8, HSPBP1, HSPH1, HTR3A, HTR3C, HTR7, HTRA3, HUS1, HUS1B, HVCN1, HYAL3, HYCC1, HYOU1, ICAM1, ICOSLG, ID1, ID3, IDI1, IDS, IER2, IER3, IER5, IER5L, IFFO2, IFI27, IFI30, IFI35, IFI44, IFI6, IFIH1, IFNAR2-IL10RB, IFRD1, IGF2, IGF2BP3, IGFBP3, IGFBPL1, IGFL2, IGFN1, IGSF10, IHH, IKBKG, IKZF3, IL11, IL12A, IL12A-AS1, IL12B, IL13RA2, IL15, IL17RB, IL17RD, IL18, IL1RAP, IL33R, IL1RN, IL21R, IL24, IL32, IL36B, IL4I1, IL6ST-DT, IL7R, ILF2, ILKAP, IMPA1, IMPDH1, IMPDH1P10, INAFM2, INAVA, INCENP, ING1, INHBA, INKA1, INKA2, INPP4A, INPP5F, INPP5J, INSC, INSL4, INSM2, INSYN1, INTS13, INTS15, INTS4, INTS6, INTS7, IPMK, IPO4, IPO7, IPPK, IQANK1, IQCF1, IQGAP1, IQGAP3, IRAK1, IRAK2, IRF1, IRF7, IRF8, IRGM, IRGQ, ISG15, ISG20, ISL1, ISM1, ITGA2, ITGA5, ITGA6, ITGAD, ITGAV, ITGAX, ITGB1-DT, ITGB3, ITGBL1, ITIH5, ITPKA, ITPKB, ITPR1, ITPRIP, IZUMO4, JAG1 (PMID 38832940)
- JAG2, JAKMIP3, JAML, JARID2, JMJD1C-AS1, JMJD4, JMJD6, JPH1, JPT1, JUND, JUP, KALRN, KANK3, KATNA1, KATNBL1, KBTBD2, KBTBD8, KCNA1, KCNA10, KCNAB3, KCNC1, KCNC3, KCNC4, KCNH3, KCNK1, KCNK3, KCNK6, KCNN4, KCNQ1, KCNQ1OT1, KCNQ3, KCNV1, KCTD5, KCTD8, KCTD9, KDELR3, KDM1B, KDM2B, KDM7A-DT, KHDRBS3, KIAA0319, KIAA0408, KIAA0513, KIAA1549, KIAA1549L, KIAA1614, KIF11, KIF14, KIF18A, KIF18B, KIF20A, KIF20B, KIF21A, KIF21B, KIF22, KIF23, KIF24, KIF2C, KIF3A, KIF3C, KIF4A, KIF5A, KIF5B, KIFC1, KISS1R, KITLG, KLB, KLC2, KLC3, KLF10, KLF16, KLF2, KLF4, KLF5, KLHL11, KLHL15, KLHL18, KLHL21, KLHL25, KLHL29, KLHL40, KLHL41, KLHL7, KMT5A, KNL1, KNSTRN, KPNA2, KPNA3, KPNA4, KPNA7, KREMEN2, KRT15, KRT16, KRT18, KRT18P10, KRT18P15, KRT19, KRT20, KRT23, KRT34, KRT6A, KRT6B, KRT6C, KRT78, KRT8, KRT80, KRT81, KRT8P10, KRT8P3, KRT8P33, KRT8P36, KRT8P45, KRT8P50, KRTAP2-3, KSR2, KYNU, LACC1, LAGE3, LAMA1, LAMA3, LAMB3, LAMC2, LAMP3, LARGE1, LARP1B, LAT2, LAX1, LCAL1, LCK, LCMT1, LENG9, LETM1, LFNG, LGALS1, LGALS9, LGMN, LHFPL2, LHFPL5, LHX2, LIF, LIF-AS2, LIMS1, LIMS4, LIN28B, LIN54, LINC00160, LINC00184, LINC00311, LINC00327, LINC00443 (PMID 38832940)
- LINC00460, LINC00513, LINC00520, LINC00540, LINC00601, LINC00624, LINC00628, LINC00664, LINC00706, LINC00707, LINC00839, LINC00852, LINC00862, LINC00937, LINC00942, LINC00973, LINC01010, LINC01128, LINC01215, LINC01269, LINC01271, LINC01303, LINC01331, LINC01348, LINC01366, LINC01411, LINC01426, LINC01447, LINC01484, LINC01485, LINC01518, LINC01559, LINC01564, LINC01619, LINC01638, LINC01711, LINC01778, LINC01822, LINC01901, LINC01910, LINC01914, LINC01978, LINC02009, LINC02057, LINC02154, LINC02245, LINC02273, LINC02274, LINC02323, LINC02328, LINC02432, LINC02454, LINC02487, LINC02561, LINC02574, LINC02582, LINC02608, LINC02747, LINC02846, LINC02870, LINC02872, LINC02875, LINC02882, LINC02984, LINC03002, LINC03036, LINC03060, LINC03125, LIPE, LIPH, LMCD1, LMNA, LMNTD1, LMO2, LMO7, LMTK3, LNCOG, LNCSRLR, LONRF2, LONRF3, LOXL2, LOXL2-AS1, LPCAT2, LRCH4, LRGUK, LRIG1, LRP12, LRP8, LRR1, LRRC15, LRRC25, LRRC59, LRRC73, LRRC75A, LRRC8B, LRRC8E, LRRFIP1, LRRIQ1, LRRK1, LRRN2, LRRN4, LRRN4CL, LRTM3, LRWD1, LTBP1, LTK, LUZP1, LY6G5C, LY6K, LYAR, LYL1, LYN, LYPD3, LYPD5, LYPLAL1-DT, LYVE1, LYZ, LZTS1, MACIR, MACROH2A1, MACROH2A2, MAD1L1, MAD2L1, MAFA, MAFB, MAFF, MAFK, MAGEA2B, MAGED1, MAGED4, MAGED4B, MAK, MAMDC2, MAMLD1, MAMSTR, MANCR, MAP1A, MAP1LC3B, MAP1LC3B2, MAP1S, MAP2K1, MAP2K4, MAP3K14, MAP3K20-AS1, MAP3K21, MAP3K4-AS1, MAP3K9, MAP4K4, MAP7D1, MAPK1 (PMID 38832940)
- MAPRE1, MAPRE2, MARCHF3, MARCKS, MARCKSL1, MARCO, MARK1, MARS1, MARVELD1, MAST2, MASTL, MATCAP1, MATK, MBD4, MBOAT1, MBOAT4, MC5R, MCAM, MCF2L2, MCM10, MCM2, MCM4, MCM5, MCM6, MCM8, MCOLN1, MCTP1, MCU, MCUB, MDC1, MDFI, MDGA1, ME2, MED12L, MED22, MED26, MED29, MEDAG, MEI1, MEIOSIN, MELK, MELTF, MEMO1, MEPCE, MESP2, METRNL, MEX3A, MEX3B, MFSD12, MGAT2, MGAT5, MIAT, MICA, MICAL2, MICAL3, MICALL1, MICALL2, MICB, MIDN, MIER2, MILIP, MIR7-3HG, MIR9-1HG, MIS18A, MIS18BP1, MISP, MISP3, MKI67, MKNK2, MLKL, MLLT11, MMD, MMP10, MMP12, MMP13, MMP15, MMP16, MMP21, MMP3, MNS1, MNT, MORC4, MPDU1, MPHOSPH6, MPP2, MPP3, MPV17L, MPV17L2, MPZL3, MRGPRE, MROH2B, MRPL23-AS1, MRPS6, MRTO4, MSANTD3, MSLN, MSN, MST1R, MSTO1, MSX1, MSX2, MT1A, MTA1-DT, MTCL1, MTCL2, MTCL3, MTFR2, MTHFD1L, MTHFD2, MTMR2, MTMR9, MTRF1L, MUC1, MUC12, MUC12-AS1, MUC13, MUC16, MUC2, MX1, MX2, MXD1, MXRA5, MYADM, MYB, MYBL1, MYBL2, MYEOV, MYH10, MYH15, MYH9, MYL2, MYL4, MYLIP, MYLK2, MYO18B, MYO1E, MYO1G, MYO5B, MYO6, MYOM3, MYOZ2, MYPN, MZT1, NAA15, NABP2, NACC1, NAGK, NAGS, NANOS1, NANS (PMID 38832940)
- NAP1L2, NARF, NASP, NAT8, ASPNAT, NAV1, NAV3, NAXD-AS1, NBEAL2, NBPF3, NCAM1, NCAPG, NCAPG2, NCAPH, NCBP1, NCDN, NCEH1, NCF2, NCKAP1L, NCKAP5L, NCLN, NCOA3, NCS1, NDC1, NDC80, NDE1, NDEL1, NDNF, NDOR1, NDRG4, NDST3, NDUFAF1, NEBL, NECTIN1, NECTIN4, NEFH, NEFL, NEFM, NEIL3, NEK10, NEK2, NELL2, NEMP1, NES, NEU1, NEU3, NEURL3, NEUROD4, NEXN-AS1, NFATC1, NFATC2, NFE2L3, NFKB2, NFKBID, NFKBIE, NFYA, NGF, NGFR, NHSL2, NIBAN1, NID2, NIPA1, NIPA2, NKAIN1, NKD1, NKIRAS1, NKX3-1, NMB, NME1, NMU, NOC4L, NOCT, NOD2, NOLC1, NOP56, NOS3, NOSIP, NOTCH1, NPAS1, NPC1, NPC1L1, NPIPA6, NPIPA7, NPIPA9, NPIPP1, NPL, NPPC, NPTN, NPTX2, NPTXR, NPY1R, NPY5R, NQO1, NQO2, NR4A1, NR4A2, NR4A3, NRAP, NRAS, NRBP1, NREP, NRF1, NRGN, NRIP1, NRP2, NSG1, NSMF, NT5C3A, NT5DC3, NTN1, NTN4, NTRK1, NTS, NUAK2, NUDC, NUDT15, NUF2, NUP188, NUP205, NUP58, NUP62CL, NUP93, NUP98, NUSAP1, NUTF2, NXF1, OAS1, OAS2, OAS3, OASL, ODAD4, ODC1, ODF2, ODF2L, OGFRL1, OIP5, OLAH, OLFML2B, OMP, ONECUT2, OR2AT4, OR52K3P, OR7E14P, ORAI1, ORAI2, ORC1, ORC6, ORMDL1P1, ORMDL2, OSBP2 (PMID 38832940)
- OSBPL10, OSBPL3, OSBPL6, OSBPL8, OSGIN2, OSMR, OSR1, OSR2, OSTF1, OTOF, OTUD6B, OXCT2, OXGR1, OXSR1, P2RX5, P2RX5-TAX1BP3, P2RY1, P2RY4, P2RY6, P3H4, P4HA2, PACC1, PACSIN2, PADI2, PADI3, PAF1, PAFAH1B3, PAGE1, PAGR1, PAK1IP1, PAMR1, PANX1, PANX2, PAQR3, PAQR4, PAQR5, PARM1, PARP12, PARPBP, PAX8, PAX9, PBDC1, PBK, PCAT2, PCBP4, PCDH1, PCDH12, PCDHAC1, PCDHB13, PCDHB3, PCDHB5, PCMT1, PCNA, PCNT, PCP4L1, PCSK5, PDCD11, PDCL3, PDE12, PDE1B, PDE1C, PDE2A, PDE3A, PDE4D, PDE6D, PDE7B-AS1, PDF, PDGFA, PDGFB, PDK1, PDLIM3, PDLIM4, PDLIM7, PDSS1, PEAK1, PEAR1, PEDS1, PEDS1-UBE2V1, PEG10, PELATON, PELI1, PELI2, PELO, PFKFB3, PFKFB4, PFKP, PGAM5, PGAP6, PGBD1, PGBD5, PGD, PGF, PGM2L1, PGM3, PGP, PHETA1, PHEX, PHKA1, PHLDA1, PHLDA2, PHTF2, PHYHIP, PI3, PI4K2A, PIF1, PIGA, PIGH, PIGW, PIK3CD, PIK3R3, PIM2, PINLYP, PIP4K2A, PIP4K2C, PITHD1, PITPNA, PITPNC1, PITPNM1, PITPNM3, PITRM1, PITRM1-AS1, PKD1, PKD1L1, PKD1P2, PKD1P6, PKD1P6-NPIPP1, PKDCC, PKIA, PKIB, PKM, PKMYT1, PKP3, PLA2G15, PLA2G4D, PLA2G4E, PLA2G4F, PLAA, PLAAT1, PLAAT2, PLAC4, PLAT, PLAU, PLB1, PLCB4, PLCXD1, PLCXD2, PLD5, PLEK2, PLEKHB2, PLEKHG2 (PMID 38832940)
- PLEKHG4, PLEKHG6, PLEKHH1, PLEKHM1, PLEKHO1, PLEKHO2, PLEKHS1, PLET1, PLIN2, PLIN3, PLK1, PLK3, PLK4, PLOD2, PLPP1, PLPPR2, PLPPR3, PLTP, PLXNA1, PLXNA2, PLXNB3, PMAIP1, PNMA1, PNO1, PNP, POC1B-GALNT4, POC5, PODXL, POGLUT2, POLA2, POLB, POLE, POLE2, POLE3, POLE4, POLQ, POLR1A, POLR1F, POLR1G, POLR2A, POLR3A, POLR3G, POLR3H, POLR3K, POM121L2, POMP, POP7, POTEM, POU2F2, POU3F1, PPAT, PPEF1, PPFIA3, PPFIA4, PPFIBP1, PPIL1, PPM1D, PPM1J, PPP1R12C, PPP1R13B, PPP1R14B-AS1, PPP1R14C, PPP1R15A, PPP1R18, PPP1R2, PPP2R2A, PPP2R2B, PPP2R2C, PPP2R3C, PPP2R5B, PPP2R5D, PPP3R1, PPP4R1, PPP6R1, PRAG1, PRC1, PRDM1, PRDM2, PRDM7, PRDM8, PRECSIT, PREX1, PRIM2, PRKAA2, PRKCA, PRKCG, PROCR, PROM2, PROSER1, PROSER2-AS1, PRR11, PRR20C, PRR20G, PRR7, PRRT4, PRSS8, PRXL2B, PSAPL1, PSAT1, PSENEN, PSMA6, PSMB2, PSMC3, PSMC3IP, PSMC4, PSMD1, PSMD14, PSMD2, PSMD3, PSMD6-AS2, PSME2P1, PSME3, PSME4, PSMG1, PSMG3, PSPC1, PTCHD1, PTDSS1, PTGER3, PTGER4, PTGES, PTGS1, PTHLH, PTMA, PTPN1, PTPRB, PTPRE, PTPRG-AS1, PTPRH, PTRH1, PTRH2, PTTG1, PTX3, PURB, PUS7, PUSL1, PWWP2B, PYCARD-AS1, PYGB, QRFPR, R3HDM1, R3HDM4, RAB11FIP1, RAB27B, RAB33B-AS1, RAB35, RAB3B, RAB44, RAB5IF, RAB6D (PMID 38832940)
- RAB7B, RAB9B, RABGEF1, RACGAP1, RAD18, RAD51, RAD51AP1, RAD54B, RAD54L, RADX, RAET1G, RAET1L, RAI14, RALB, RALGDS, RALY, RAN, RANGAP1, RAP1B, RAP1GAP2, RAP2A, RAP2B, RAPGEF3, RAPH1, RARRES1, RASD1, RASD2, RASEF, RASGRF1, RASGRP1, RASL11A, RASSF1, RASSF2, RASSF5, RASSF6, RBBP5, RBBP8, RBM15, RBM15-AS1, RBM24, RBM38, RBP1, RCC2, RCOR1, RCOR2, RDH10, RECQL4, REEP1, REEP2, REEP4, RELB, RELL1, RELL2, RELN, RELT, REP15, RFC3, RFC4, RFC5, RFPL4A, RFPL4AL1, RFWD3, RFX2, RFX6, RGCC, RGPD1, RGPD5, RGS16, RGS2, RGS20, RGS4, RHBDF2, RHBDL2, RHBDL3, RHCG, RHEBL1, RHOV, RHOXF2, RHPN1, RHPN2, RIBC1, RIMBP3B, RIMBP3C, RIMS1, RIMS4, RIN1, RIOX1, RIPK1, RIPK2, RMC1, RMI2, RMND5A, RNASEH2A, RNASEH2C, RND1, RND3, RNF122, RNF133, RNF144A, RNF148, RNF150, RNF168, RNF186, RNF19B, RNF208, RNF213, RNF223, RNF24, RNF32-AS1, RNFT2, ROBO1, ROBO4, ROPN1L, RP2, RPAP3, RPGR, RPL13AP20, RPL32P24, RPL37A-DT, RPL3L, RPL4P6, RPL7AP16, RPL7AP39, RPL7AP58, RPP25, RPP38-DT, RPP40, RPPH1, RPS10-NUDT3, RPS6KA4, RRAD, RRBP1, RRM2, RRP12, RRP7A, RRP9, RSAD2, RSKR, RSPO2, RSU1, RTKN2, RTN2, RTN4, RTN4R, RTN4RL1, RUNDC3A, RUSC1, S100A11, S100A14, S100A16 (PMID 38832940)
- S100A3, S100A5, S100A9, S100P, S1PR1, S1PR3, SACS, SACS-AS1, SAFB2, SAMD1, SAMD11, SAMD14, SAMD15, SAMD4A, SAMD9, SAMD9L, SANBR, SAP130, SAP18, SAP25, SAP30, SASS6, SAXO2, SBK1, SBK3, SBSN, SCARA3, SCARB1, SCEL, SCGB2A1, SCLT1, SCN2B, SCN4A, SCN4B, SCRN1, SCRT1, SDCBP, SDCBP2, SDF2L1, SDR16C5, SEC14L1, SEC14L4, SEC61A2, SECTM1, SELENOW, SELPLG, SEMA3C, SEMA3F, SEMA3G, SEMA4F, SEMA6A-AS1, SEMA7A, SEMG1, SENP3, SEPT5-GP1BB, SEPTIN12, SEPTIN3, SEPTIN5, SEPTIN6, SERINC4, SERPINB2, SERPINB3, SERPINB4, SERPINB5, SERPINB7, SERPINB8, SERPINB9, SERPINE2, SERPINI1, SERTAD1, SERTM1, SESN2, SFN, SFPQ, SFT2D2, SFTA1P, SGK1, SGMS2, SGO1, SGO2, SGPP1, SGSM1, SGTA, SH2B2, SH2B3, SH2D1B, SH2D3A, SH2D5, SH3BGRL3, SH3BP1, SH3BP4, SH3BP5, SH3GL2, SH3GL3, SH3KBP1, SH3PXD2B, SH3TC1, SH3TC2-DT, SHANK1, SHB, SHC3, SHC4, SHCBP1, SHF, SHISA2, SHISA3, SHLD1, SHOC1, SIK1, SIPA1L2, SIRT1, SIX1, SIX2, SIX3, SKA1, SKA3, SKI, SKIL, SKP1, SLAIN1, SLAMF7, SLBP, SLC10A3, SLC12A2, SLC12A7, SLC15A2, SLC15A3, SLC16A1, SLC16A10, SLC16A13, SLC16A3, SLC16A5, SLC16A6, SLC17A7, SLC19A1, SLC19A2, SLC1A4, SLC1A5, SLC20A1, SLC22A11, SLC25A14, SLC25A19, SLC25A22, SLC25A25, SLC25A35, SLC25A39, SLC25A4, SLC25A45, SLC26A2, SLC26A7 (PMID 38832940)
- SLC27A4, SLC29A1, SLC29A4, SLC2A6, SLC30A1, SLC35E3, SLC35E4, SLC35G1, SLC36A1, SLC37A1, SLC38A12, SLC39A13-AS1, SLC39A3, SLC39A4, SLC39A6, SLC3A2, SLC43A2, SLC49A3, SLC4A11, SLC4A3, SLC4A7, SLC51B, SLC52A2, SLC5A1, SLC5A11, SLC5A3, SLC6A11, SLC6A17, SLC6A8, SLC6A9, SLC71A2, SLC7A1, SLC7A11, SLC7A5, SLC7A8, SLC8A2, SLC8A3, SLC8B1, SLC9A1, SLC9A2, SLC9C2, SLCO2A1, SLCO3A1, SLCO4A1, SLCO5A1, SLCO5A1-AS1, SLF1, SLIT2, SLK, SLN, SLX1A, SLX1A-SULT1A3, SLX1B, SLX1B-SULT1A4, SMAD6, SMAD9, SMARCA4, SMC4, SMCHD1, SMG1P3, SMG9, SMIM31, SMIM5, SMKR1, SMOX, SMPD2, SMS, SMTN, SMTNL2, SMURF2, SNAI1, SNCG, SNHG12, SNHG15, SNPH, SNRNP25, SNRPB, SNTB2, SNX11, SNX22, SNX25, SNX8, SOCS1, SOCS3, SOCS3-DT, SOCS6, SOWAHC, SOX18, SOX4, SOX9, SP140L, SP6, SPAG1, SPAG5, SPAG9, SPANXA2, SPATA12, SPATA2L, SPATA31E1, SPC25, SPDEF, SPDL1, SPDYE10, SPHK1, SPHK2, SPIB, SPIN4, SPINDOC, SPINK5, SPMIP9, SPN, SPNS2, SPRING1, SPRTN, SPRY2, SPRY4, SPRYD3, SPSB4, SPTA1, SPTAN1, SPTB, SPTBN1, SPTSSB, SPTY2D1, SQOR, SRA1, SRF, SRGN, SRL, SRM, SRMS, SRP54, SRPK1, SRPK3, SRRM5, SRRT, SRSF1, SRSF2, SRXN1, SSBP1, SSBP3, SSTR2, SSUH2, SSX1, SSX2IP, SSX4B, ST3GAL1, ST6GAL2, STAB1, STAMBPL1 (PMID 38832940)
- STARD5, STAT4, STC1, STEAP3-AS1, STIL, STIM2, STIP1, STK10, STK17A, STK17B, STK24, STK26, STK32C, STK38L, STK39, STMN1, STMN4, STMND1, STON2, STOX2, STRBP, STRIP2, STRN, STS, STX11, STX1A, STX6, STXBP1, STYK1, SUCLG2-DT, SUCO, SUGCT-AS1, SULT1A4, SURF2, SUSD1, SUSD4, SVIL, SVIP, SWI5, SYAP1, SYN1, SYN2, SYNJ1, SYNJ2, SYNM, SYP, SYPL2, SYT11, SYT12, SYT13, SYT2, SYT7, SYT9, SYTL2, SZT2-AS1, TAC1, TACC3, TACR1, TACR3, TAF13, TAF1A, TAF4B, TAF5L, TAFA3, TAGLN2, TANC1, TANC2, TAP1, TAP2, TARS1, TARS3, TAS1R3, TBC1D31, TBX15, TBX20, TBX3, TCEAL3, TCF19, TCF20, TCF3, TCF7, TCIM, TCTA, TDRD7, TDRD9, TDRKH, TDRP, TEC, TEDC1, TEDC2, TEDC2-AS1, TEKT1, TENT4A, TENT5A, TENT5B, TENT5C, TES, TESC, TESK1, TESK2, TEX10, TEX14, TEX15, TEX19, TEX30, TFAP2C, TFDP1, TFPI2, TFPT, TFRC, TGFA, TGFB1, TGFB3, TGM3, TGM4, TGM5, THBD, THBS2, THEM4, THOP1, THSD1, THSD4, THY1, TICRR, TIGAR, TIGD3, TIMP3, TINAGL1, TINCR, TIPARP, TIPIN, TK1, TLCD1, TLCD3A, TLDC2, TLE3, TLL2, TLR2, TLR6, TM4SF18-AS1, TM4SF19, TMC2, TMC5, TMC6, TMC7, TMCC2, TMCC3, TMED6, TMEM131L, TMEM132A (PMID 38832940)
- TMEM151A, TMEM158, TMEM165, TMEM171, TMEM184B, TMEM196, TMEM201, TMEM217, TMEM236, TMEM40, TMEM51, TMEM51-AS1, TMEM62, TMEM63C, TMEM70, TMEM71, TMEM74, TMIE, TMPPE, TMPRSS4, TMPRSS9, TMSB10, TMSB15A, TMSB15B, TMSB4XP4, TMTC2, TMX2-CTNND1, TNC, TNFAIP2, TNFAIP3, TNFAIP6, TIPE3, TNFRSF10A, TNFRSF11A, TNFRSF12A, TNFRSF19, TNFRSF1B, TNFRSF21, TNFRSF8, TNFRSF9, TNFSF11, TNFSF15, TNFSF18, TNFSF9, TNIK, TNIP2, TNK1, TNPO1, TNPO3, TNS4, TNXB, TOMM34, TOMM40, TONSL, TOP1, TOP2A, TOPBP1, TOR1B, TOR4A, TP53BP2, TP53I11, TP53I3, TP53INP2, TPBG, TPI1, TPM3, TPM4, TPPP, TPRN, TPSG1, TPX2, TRA2B, TRAC, TRAF2, TRAF3, TRAF4, TRAIP, TRAPPC14, TRBC2, TRBV30, TRDMT1, TREM1, TRERF1, TREX2, TRIB1, TRIM15, TRIM16, TRIM26, TRIM29, TRIM31, TRIM36, TRIM40, TRIM43, TRIM54, TRIM62, TRIM64B, TRIM9, TRIP13, TRNP1, TROAP, TRPA1, TRPM6, TRPM8, TRPV3, TRPV6, TSACC, TSC22D2, TSLP, TSPAN1, TSPAN13, TSPAN15, TSPAN17, TSPAN5, TSPYL2, TTC9, TTC9B, TTK, TTL, TTLL12, TTLL7, TTN, TTYH2, TTYH3, TUBA1A, TUBA1B, TUBA1C, TUBA3D, TUBA4A, TUBAL3, TUBAP2, TUBB2A, TUBB3, TUBB4B, TUFT1, TVP23C, TVP23C-CDRT4, TXK, TXLNB, TXLNG, TXN, TXNDC11, TXNDC16, TXNDC17, TYMP, TYRO3, TYW1B, UAP1, UAP1L1, UBA1, UBA6 (PMID 38832940)
- UBALD2, UBAP2, UBASH3B, UBE2A, UBE2O, UBE2S, UBE2T, UBN1, UBP1, UBXN11, UCA1, UCHL3, UCKL1-AS1, UCP3, UFD1, UFD1-AS1, UHRF1, ULBP1, ULBP2, UNC119, UNC13A, UNC13B, UNC5B, UPF3B, UPP1, UQCC3, UQCC5, USP12, USP14, USP18, UTP6, UXS1, VAMP1, VANGL2, VASN, VASP, VAT1, VAV1, VCL, VCP, VDAC2, VDR, VEGFC, VGLL2, VILL, VIM-AS1, VLDLR-AS1, VOPP1, VPS37B, VRK1, VSIG1, VSIG10L, VTCN1, VWA5B2, VWA7, VWF, WARS1, WDFY2, WDHD1, WDR1, WDR4, WDR47, WDR49, WDR55, WDR62, WDR74, WDR76, WDR77, WEE1, WHRN, WIPF1, WNT10A, WNT10B, WNT11, WNT16, WNT4, WNT7B, WNT9B, WRAP53, WSB2, XAGE1A, XAGE1B, XIRP1, XKR8, XPO5, XPOT, XRCC2, XRCC3, YARS1, YIF1B, YIPF7, YKT6, YPEL3-DT, YRDC, YWHAG, YWHAH, YWHAQ, YWHAZ, ZACN, ZBTB11-AS1, ZC2HC1C, ZC3H12A, ZC3H12C, ZCCHC17, ZCCHC2, ZDHHC11, ZDHHC11B, ZDHHC13, ZDHHC14, ZDHHC18, ZEB2, ZFAND4, ZFP69B, ZFPM1, ZGRF1, ZIK1, ZMAT4, ZMPSTE24, ZNF10, ZNF100, ZNF101, ZNF107, ZNF124, ZNF165, ZNF222, ZNF232, ZNF257, ZNF267, ZNF274, ZNF331, ZNF335, ZNF341, ZNF35, ZNF382, ZNF385A, ZNF430, ZNF431, ZNF432, ZNF433-AS1, ZNF440, ZNF442, ZNF470, ZNF474, ZNF488, ZNF491, ZNF503, ZNF530, ZNF544, ZNF587B, ZNF589 (PMID 38832940)
- ZNF652-AS1, ZNF653, ZNF66, ZNF669, ZNF674-AS1, ZNF703, ZNF713, ZNF714, ZNF724, ZNF726, ZNF738, ZNF786, ZNF799, ZNF823, ZNF841, ZNF85, ZNF850, ZNF878, ZNF879, ZNF8-DT, ZNF90, ZNF92, ZNFX1, ZNRF3-AS1, ZRSR2P1, ZSCAN4, ZSCAN5A, ZSWIM4, ZSWIM6, ZSWIM8-AS1, ZWILCH, ZWINT, ZYG11A, ZYX (PMID 38832940)
- ARNT, ATXN3, BCL2L11, BPGM, CALR, CANX, CCT4, CCT7, CD44, CEBPB, CREBBP, DDIT3, DDX1, DLAT, DNAJB2, DNAJC10, DRC10, EGLN1, EGLN3, EGR1, ELOB, ELOC, EPAS1, ERN1, FOS, GPI, GSTM1, GSTM3, GSTP1, HIF1A, HK2, HSPA2, JUN, LDLR, MANF, MAP2K3, MAPK8, MGST3, MMP1, MT1G, MT1H, OSBPL11, PDHA1, PFDN2, PFDN5, PPIA, RBX1, SLC2A1, TCP1, TOR1A, UBE2D1, UBE2D3, UGGT1, VEGFA (PMID 28939011)
- AXIN2, BIRC5, CCND1, CTNNB1, FOSL1, LGR5, MYC, PLAUR, PPARD, PTGS2 (PMID 31115591)
- ABCB1, ABCG2, APAF1, BAK1, BCL2, CASP3, CASP9, FAS (PMID 31926150)
- CLDN2, CLDN4, CLDN7, OCLN, TJP1, TJP2 (PMID 30926360)
- CXCL8, IL1B, IL6, TNF (PMID 35577138)
- CLU, MALAT1 (PMID 23561263)
- SOD2 (PMID 8037686)

Okadaic Acid results in increased expression of protein:
- ABCB1, ACAA1, ACOT7, ACOX1, ADGRE5, AGPAT5, AGR2, AGRN, AK1, AKAP12, ANXA1, APOA1, APOE, APPL2, ARF6, ARPC4, ASAH1, ASNS, BAIAP2, BZW2, C1S, C3, CAPZA1, CAPZA2, CBR1, CCDC47, CD44, CEMIP2, CFL2, CGNL1, CNN3, COL18A1, COLGALT1, CORO1C, CRTAP, CTNNA2, CYP4F12, DBI, DDX21, DNAJA1, DNAJB1, EIF4A3, ENAH, ENDOD1, ENDOG, EPB41L5, ESYT1, EZR, G3BP2, GALNT2, GPC1, GSTM1, HACL1, HADH, HBA1, HBE1, HELZ2, HEXIM1, HGH1, HMOX1, HSD17B4, HSPH1, HTRA1, ICAM1, IHH, ITGA2, ITGA6, KYNU, LRRC59, LRRFIP1, MAPK14, MCAT, MIF, MKI67, MTPN, MYO1E, NCEH1, NCKAP1, NDUFAF1, NEU1, NRBP1, OGT, OSTF1, OXSM, PAF1, PAK1, PCNA, PGM2L1, PI4K2A, PLIN2, PLOD2, PLS1, PNP, PPAT, PSME3, RAB27B, RALY, RHOC, RHOT1, RICTOR, ROCK2, S100A16, SCARB1, SDCBP, SERPINA1, SERPINB2, SERPINB9, SHH, SKP1, SLC1A5, SLC27A2, SLC30A1, SLC3A2, SMARCA4, SORBS1, SPTBN4, SRSF1, STMN1, SYAP1, TAP1, TFRC, TK1, TSKU, UAP1, UBAP2, UTP6 (PMID 38832940)
- CFL1, HSPB1 (PMID 19397276)
- GSK3B (PMID 21715663)
- NFE2L2 (PMID 12446695)
- PPME1 (PMID 26836014)
- PPP2R1A (PMID 18937299)

Okadaic Acid results in decreased expression of protein:
- ABCC3, ABHD14A-ACY1, ABHD14B, ACAT2, ACSL6, ADH1A, ADH1B, ADH1C, ADH4, ADH5, ADH6, AGXT, AGXT2, AKR7A3, ALDH1L1, ALDH3A1, ALDOB, AOX1, APCS, ARG1, ATP6V1D, BDH2, CIAO2A, CMBL, COBLL1, CPNE1, CPS1, CRYL1, CTH, CYP2B6, CYP2C8, DEPTOR, DPP3, DPYS, DUSP4, DVL2, DVL3, EIF4B, EIF4EBP1, EML2, EPHX2, ESD, ETNK2, FABP1, FAH, FDPS, FGGY, GAPDH, GBA3, GBE1, GLS2, GLYAT, GNMT, GPD1, GPT, GSS, GSTO1, H6PD, HMGCS2, HP, HSD17B6, HSD17B7, IDH1, IKBKB, IPO4, JAK1, LRP1, MAPKAPK2, MAT1A, MYC, NDRG2, NHLRC3, NIPSNAP2, PDGFRB, PDK2, PDZK1IP1, PEBP1, PEX11B, PEX19, PGD, PGM1, PIK3AP1, PIK3CA, PRKAA1, PRKAG1, RAD23B, RDH16, SARDH, SH3BGRL, SLC39A14, SORD, SRI, SULT1B1, SULT2A1, TKFC, TNS2, TNS3, TRMT1L, TTC38, TTN, UGT2B15, UGT2B4 (PMID 38832940)
- ALDOA, ATP5F1A, ATP5F1D, CACYBP, CHCHD3, CLNS1A, COMT, DDX17, DSTN, GLO1, HSPB1, MESD, NANS, NME1, PCBP1, PCMT1, PPIA, PRDX5, RPS12, SEMG1, SOD1, TXN (PMID 19397276)
- BAX, BCL2, TP53 (PMID 18937299)
- ESR1, PGR (PMID 15965230)
- TJP1 (PMID 30926360)

Okadaic Acid affects the expression of mRNA:
- CD14, CDC20B, CDH17, CHRM1, CXCL1, EEF1A1P45, IFI44L, IKBKGP1, LGALS4, MCHR1, NLRP10, RPS6KL1, SLC4A9, TIAM1, TM4SF20, TMEM252, TNNI2, TREM2, TUBA3E, UGT2B11, VIM, VNN3P, ZNF541 (PMID 38832940)
- MT-CO2, GAPDH, QARS1, RGS5, SLC25A4, TOMM5 (PMID 22788371)
- JPT1, MAPRE2, PTTG1 (PMID 23561263)
- CCNA1, CCNB2 (PMID 21512803)
- HTRA2 (PMID 28939011)

Okadaic Acid results in increased phosphorylation of protein:
- AFDN, CALM2, CREB1, CTNND1, EIF4E, GSK3A, ILK, JUN, LMNA, MAPK1, MLKL, NDRG1, PALLD, PI4KA, PIK3R3, PLEC, RB1, RPS6KA1, RPTOR, RSL1D1, SEPTIN9 (PMID 38832940)
- CREBBP (PMID 16059639)
- CTNNB1 (PMID 16878161)
- GSK3B (PMID 26836014)
- MAPT (PMID 21715663)
- POLR2A (PMID 8126066)
- RELA (PMID 11591705)

Okadaic Acid affects the expression of protein:
- ACSS2, BAAT, BAIAP2L1, CYP2C9, CYP2E1, FASN, GGT5, HPGD, MARCKS, MARCKSL1, NFKBIA, PHLDB2, PIK3R1, PTGR1, ZYX (PMID 38832940)

Okadaic Acid results in decreased phosphorylation of protein:
- AKT1, AKT1S1, BIN1, EIF2S1, FOXO1, GRB10, MDM2, MTOR, PTEN (PMID 38832940)

Okadaic Acid results in increased activity of protein:
- CASP8, CASP9 (PMID 31926150)
- MAPK1, MAPK3 (PMID 19716839)
- CASP3 (PMID 16954443)
- NR1I2 (PMID 22206814)

Okadaic Acid results in decreased activity of protein:
- CAT (PMID 35577138)
- CFTR (PMID 15936019)
- NCOR1 (PMID 17312396)
- NTS (PMID 18313772)
- PPP2CA (PMID 15965230)

Okadaic Acid results in increased expression of protein modified form:
- CASP3, CASP8, CASP9 (PMID 31926150)
- GSK3B (PMID 21715663)

Okadaic Acid results in increased secretion of protein:
- CXCL8, IL1B, IL6, TNF (PMID 35577138)

Okadaic Acid affects the phosphorylation of protein:
- AHNAK, TSC2 (PMID 38832940)
- DAB2 (PMID 12881709)

Okadaic Acid affects the localization of protein:
- BAX (PMID 19084044)
- TP53 (PMID 21512803)

Okadaic Acid affects the expression of protein modified form:
- HSPB1 (PMID 19397276)

Okadaic Acid results in decreased uptake of protein:
- TF (PMID 16563724)

Interactions in context:
- ABCB1 protein results in increased transport of Okadaic Acid (PMID 24374049)
- Okadaic Acid inhibits the reaction [Amiloride results in decreased phosphorylation of AKT1 protein] (PMID 16059913)
- Okadaic Acid inhibits the reaction [Arsenic Trioxide promotes the reaction [AKT1 protein binds to PPP2CA protein]] (PMID 21655183)
- Okadaic Acid inhibits the reaction [Arsenic Trioxide results in decreased phosphorylation of AKT1 protein] (PMID 21655183)
- Okadaic Acid inhibits the reaction [Bortezomib results in decreased expression of AKT1 protein modified form] (PMID 19261616)
- [calyculin A co-treated with Okadaic Acid] inhibits the reaction [2-methyl-1-((4-methyl-5-isoquinolinyl)sulfonyl)homopiperazine inhibits the reaction [[8-((4-chlorophenyl)thio)cyclic-3',5'-GMP co-treated with PRKG1 protein] results in increased activity of ARHGEF17 protein]] (PMID 23195829)
- [Okadaic Acid co-treated with gambierol] results in increased expression of ATP5F1D protein (PMID 19397276)
- Okadaic Acid results in increased cleavage of and results in increased activity of BAX protein (PMID 19084044)
- Okadaic Acid inhibits the reaction [2,4,5,2',4',5'-hexachlorobiphenyl inhibits the reaction [Benzo(a)pyrene results in increased expression of BBC3 protein]] (PMID 24954032)
- Okadaic Acid inhibits the reaction [Estradiol inhibits the reaction [Benzo(a)pyrene results in increased expression of BBC3 protein]] (PMID 24954032)
- Okadaic Acid inhibits the reaction [Tetrachlorodibenzodioxin inhibits the reaction [Benzo(a)pyrene results in increased expression of BBC3 protein]] (PMID 24954032)
- Okadaic Acid results in increased cleavage of and results in increased activity of CASP10 protein (PMID 19084044)
